Type: protein
Organism: Homo sapiens

Curated causal relations that act on it:
serotonin (small molecule) up-regulates the activity of [this protein] by chemical activation.
  Evidence (PMID 25601315; Homo sapiens, neuron): Serotonin or 5-hydroxytryptamine (5-HT) remains one of the most widely studied chemical messengers. Serotonin produces a myriad of physiological effects in humans, mediated through 14 distinct receptor subtypes, of which 13 are G protein coupled receptors (GPCRs), and one ligand-gated cation channel

Regulated entity: HTR3A
Identifier: P46098
Protein name: 5-hydroxytryptamine receptor 3A